Glycerol degradation via glycerol kinase pathway in Clostridium botulinum (strain Loch Maree / Type A3)

Class: Polyol metabolism

Sub-pathway: sn-glycerol 3-phosphate from glycerol
Step 1 of 1: Glycerol kinase, gene glpK (CLK_2169), UniProt B1KYK0, EC 2.7.1.30
  glycerol + ATP = sn-glycerol 3-phosphate + ADP + H(+) [RHEA:21644]
  Regulation: Activated by phosphorylation and inhibited by fructose 1,6-bisphosphate (FBP).
  Evidence for the pathway: by sequence model
